cytoplasmic ribosomal large subunit
Organism: Saccharomyces cerevisiae S288C
Source: CYC2008 curated catalogue

Subunits:
RPL10
RPL11A
RPL11B
RPL12A
RPL12B
RPL13A
RPL13B
RPL14A
RPL14B
RPL15A
RPL15B
RPL16A
RPL16B
RPL17A
RPL17B
RPL18A
RPL18B
RPL19A
RPL19B
RPL1A
RPL1B
RPL20A
RPL20B
RPL21A
RPL21B
RPL22A
RPL22B
RPL23A
RPL23B
RPL24A
RPL24B
RPL25
RPL26A
RPL26B
RPL27A
RPL27B
RPL28
RPL29
RPL2A
RPL2B
RPL3
RPL30
RPL31A
RPL31B
RPL32
RPL33A
RPL33B
RPL34A
RPL34B
RPL35A
RPL35B
RPL36A
RPL36B
RPL37A
RPL37B
RPL38
RPL39
RPL40A
RPL40B
RPL41A
RPL41B
RPL42A
RPL42B
RPL43A
RPL43B
RPL4A
RPL4B
RPL5
RPL6A
RPL6B
RPL7A
RPL7B
RPL8A
RPL8B
RPL9A
RPL9B
RPP0
RPP1A
RPP1B
RPP2A
RPP2B

Method: Affinity Capture-MS
References: PMID 11983894